Pathway: tetrahydrofolate interconversion
Organism: Saccharophagus degradans (strain 2-40 / ATCC 43961 / DSM 17024)

Class: One-carbon metabolism

Member: Bifunctional protein FolD, gene folD (Sde_1920), UniProt Q21JE9, EC 1.5.1.5, 3.5.4.9
  (6R)-5,10-methylene-5,6,7,8-tetrahydrofolate + NADP(+) = (6R)-5,10-methenyltetrahydrofolate + NADPH [RHEA:22812]
  (6R)-5,10-methenyltetrahydrofolate + H2O = (6R)-10-formyltetrahydrofolate + H(+) [RHEA:23700]
  Evidence for the pathway: by sequence model
Member: Serine hydroxymethyltransferase, gene glyA (Sde_0417), UniProt Q21NP8, EC 2.1.2.1
  (6R)-5,10-methylene-5,6,7,8-tetrahydrofolate + glycine + H2O = (6S)-5,6,7,8-tetrahydrofolate + L-serine [RHEA:15481]
  Cofactors: pyridoxal 5'-phosphate
  Location: Cytoplasm
  Evidence for the pathway: by sequence model
